MNXR156719: Exchange of AspLysGlu

Reaction: Aspartyl-Lysyl-Glutamate [side 1] = Aspartyl-Lysyl-Glutamate [side 2]
Mass and charge balanced. Transport between compartments.
Compounds:
- Aspartyl-Lysyl-Glutamate (MNXM744653; biggM:asplysglu), C15H25N4O8, charge -1, SMILES N[C@H](CC(=O)[O-])C(=O)N[C@@H](CCCC[NH3+])C(=O)N[C@H](CCC(=O)[O-])C(=O)O

The same reaction in each source database:
- BiGG EX_asplysglu_e (Exchange of AspLysGlu): Aspartyl-Lysyl-Glutamate [model boundary] = Aspartyl-Lysyl-Glutamate [extracellular]
